MNXR163126: Formation of Tyraminium

Reaction: H(+) + 2-phenylethylamine + O2 + NADPH = NADP(+) + tyramine + H2O
Mass and charge balanced.

The same reaction in each source database:
- BiGG TYMc (Formation of Tyraminium): H2O H2O + Nicotinamide adenine dinucleotide phosphate + Tyramine = H+ + Nicotinamide adenine dinucleotide phosphate - reduced + O2 O2 + Phenethylamine
- VMH TYMc: O2 + h + Nicotinamide adenine dinucleotide phosphate - reduced + 2-phenylethanamine => Water + Nicotinamide adenine dinucleotide phosphate + Tyramine
